Text mining of the figure suggests these Homo sapiens genes: MSC, CTNNB1, BMP2, RUNX2, SOX9, NFATC1, ATF4, IHO1

Caption: HO-1 as a stimulator (A) and inhibitor (B) of osteoblastogenesis. HO-1 activates PI3K/Akt and pAMPK signaling pathway and reduces ROS level, inducing differentiation and viability of osteoblasts. Additionally, HO-1 may induce osteoblastogenesis via activation of Wnt/β-catenin signaling. It could also interfere with differentiation process by potentially decreasing miRNAs involved in regulation of transcriptional cascade of Runx2 (miR-133, miR-211, miR182, and miR-29a). By modulating the level of miR-210 and miR-206, HO-1 could induce BMP2 signaling and expression of Cx43. On the other hand, HO-1 decreases expression of Runx2 and markers of differentiated osteoblasts, what is mediated by CO and bilirubin, and could be also achieved by decreased activity of c/EBPδ. HO-1 may possibly induce miR-135, a repressor of Runx2, and reduce miR-29b, what induces differentiation by affecting Wnt/β-catenin and BMP2 signaling. Nrf2, an HO-1 inducer, abolishes Runx2 activity. Black—effects exerted by HO-1; gray—known pathways of osteoblastogenesis; spots—hypothetical mechanisms regulated by HO-1 in differentiating osteoblasts. (→)—induction; ()—, inhibition; (+)—in cooperation with. BMP2, bone morphogenic protein 2.
Paper: Role of Heme Oxygenase-1 in Postnatal Differentiation of Stem Cells: A Possible Cross-Talk with MicroRNAs. Magdalena Kozakowska, et al. Antioxid Redox Signal. 2014 Apr 10;20(11):1827-1850. PMC3961774, F5
Pathway figure: Role of Heme Oxygenase-1 in Postnatal Differentiation of Stem Cells: A Possible Cross-Talk with MicroRNAs
